Organism: Trichodesmium erythraeum (strain IMS101)

Member: Phosphate acyltransferase, gene plsX (Tery_1816), UniProt Q114K1, EC 2.3.1.274
  a fatty acyl-[ACP] + phosphate = an acyl phosphate + holo-[ACP] [RHEA:42292]
  Location: Cytoplasm
  Function: Catalyzes the reversible formation of acyl-phosphate (acyl-PO(4)) from acyl-[acyl-carrier-protein] (acyl-ACP). This enzyme utilizes acyl-ACP as fatty acyl donor, but not acyl-CoA.
  Evidence for the pathway: by sequence model
Member: Glycerol-3-phosphate acyltransferase, gene plsY (Tery_3050), UniProt Q10ZX6, EC 2.3.1.275
  an acyl phosphate + sn-glycerol 3-phosphate = a 1-acyl-sn-glycero-3-phosphate + phosphate [RHEA:34075]
  Location: Cell inner membrane; Multi-pass membrane protein
  Function: Catalyzes the transfer of an acyl group from acyl-phosphate (acyl-PO(4)) to glycerol-3-phosphate (G3P) to form lysophosphatidic acid (LPA). This enzyme utilizes acyl-phosphate as fatty acyl donor, but not acyl-CoA or acyl-ACP.
  Evidence for the pathway: by sequence model

Pathway: phospholipid metabolism (lipid metabolism) in Trichodesmium erythraeum (strain IMS101).
